EC 1.5.8.3: sarcosine dehydrogenase

Class: Oxidoreductases (EC 1.-.-.-) > Acting on the CH-NH group of donors (EC 1.5.-.-) > With a flavin as acceptor (EC 1.5.8.-)
Reaction catalysed:
- (6S)-5,6,7,8-tetrahydrofolyl-(gamma-L-Glu)(n) + sarcosine + oxidized [electron-transfer flavoprotein] + H(+) = (6R)-5,10-methylenetetrahydrofolyl-(gamma-L-Glu)(n) + reduced [electron-transfer flavoprotein] + glycine
Rhea reactions: (6S)-5,6,7,8-tetrahydrofolyl-(gamma-L-Glu)(n) + sarcosine + oxidized [electron-transfer flavoprotein] + H(+) = (6R)-5,10-methylenetetrahydrofolyl-(gamma-L-Glu)(n) + reduced [electron-transfer flavoprotein] + glycine (RHEA:19793)
Comments:
- A flavoprotein (FMN) found in eukaryotes.
- In the absence of tetrahydrofolate the enzyme produces formaldehyde. cf. EC 1.5.3.1 and EC 1.5.3.24.
- Formerly EC 1.5.99.1.
Cofactors recorded on its proteins: FAD (3)
Pathways recorded on its proteins:
- Amine and polyamine degradation; sarcosine degradation; formaldehyde and glycine from sarcosine (3)

Swiss-Prot proteins (3 in 3 organisms):
- Homo sapiens (Human): SARDH (Q9UL12)
- Mus musculus (Mouse): Sardh (Q99LB7)
- Rattus norvegicus (Rat): Sardh (Q64380)
